EC 2.3.2.33: RCR-type E3 ubiquitin transferase (BRENDA)
Synonyms: E3 ubiquitin-protein ligase, MYCBP2, PHR1, RPM-1

James, G.; Key, B.; Beverdam, A. The E3 ubiquitin ligase Mycbp2 genetically interacts with Robo2 to modulate axon guidance in the mouse olfactory system (2014), Brain Struct. Funct., 219, 861-874 .
Organisms: Mus musculus
Protein: Mycbp2 (Q7TPH6)
Function: physiological function (mice heterozygous for either Mycbp2 or receptor Robo2 are normal, mice double heterozygous for the two genes produce defects in dorsoventral topography in the olfactory bulb. Loss of Mycbp2 function leads to the loss of molecular identity of a subpopulation of olfactory sensory axons that normally express ROBO2. In addition, double heterozygous mice show complete absence of the hippocampal commissure)
Source tissue: neuron (olfactory sensory neuron); olfactory bulb

Babetto, E.; Beirowski, B.; Russler, E.; Milbrandt, J.; DiAntonio, A. The Phr1 ubiquitin ligase promotes injury-induced axon self-destruction (2013), Cell Rep., 3, 1422-1429 .
Organisms: Mus musculus
Protein: Mycbp2 (Q7TPH6)
Function: physiological function (Phr1 E3 ubiquitin ligase is a central component of degeneration program that drives the loss of damaged axons. Loss of Phr1 results in prolonged survival of severed axons both in the peripheral and central nervous systems, as well as preservation of motor and sensory nerve terminals. Phr1 depletion increases the axonal level of the axon survival molecule nicotinamide mononucleotide adenyltransferase 2 (NMNAT2), and NMNAT2 is necessary to mediate Phr1-dependent axon stability)
Source tissue: neuron

Holland, S.; Scholich, K. Regulation of neuronal functions by the E3-ubiquitinligase protein associated with MYC (MYCBP2) (2011), Commun. Integr. Biol., 4, 513-515 .
Organisms: Mus musculus
Protein: Mycbp2 (Q7TPH6)
Function: physiological function (loss of MYCBP2 in peripheral sensory neurons inhibits the internalization of transient receptor potential vanilloid receptor 1 (TRPV1) in a p38 MAPK-dependent manner. This prevents desensitization of activity-induced calcium increases and prolongs formalin-induced thermal hyperalgesia)
Source tissue: neuron

Holland, S.; Coste, O.; Zhang, D.D.; Pierre, S.C.; Geisslinger, G.; Scholich, K. The ubiquitin ligase MYCBP2 regulates transient receptor potential vanilloid receptor 1 (TRPV1) internalization through inhibition of p38 MAPK signaling (2011), J. Biol. Chem., 286, 3671-3680 .
Organisms: Mus musculus
Protein: Mycbp2 (Q7TPH6)
Function: physiological function (mice with a MYCBP2-deficiency in peripheral sensory neurons show prolonged thermal hyperalgesia. Loss of MYCBP2 constitutively activates p38 MAPK and increases expression of several proteins involved in receptor trafficking. Loss of MYCBP2 inhibits internalization of transient receptor potential vanilloid receptor 1 (TRPV1) and prevents desensitization of capsaicin-induced calcium increases)

Doerr, A.; Pierre, S.; Zhang, D.D.; Henke, M.; Holland, S.; Scholich, K. MYCBP2 Is a guanosine exchange factor for Ran rrotein and determines its localization in neurons of dorsal root ganglia (2015), J. Biol. Chem., 290, 25620-25635 .
Organisms: Mus musculus
Protein: Mycbp2 (Q7TPH6)
Function: physiological function (loss of E3 ubiquitin ligase MYCBP2 causes the up-regulation of small GTPase Ran and GTPase-activating protein RanGAP1 in dorsal root ganglia under basal conditions and during inflammatory hyperalgesia. SUMOylated RanGAP1 physically interacts with MYCBP2 and inhibits its E3 ubiquitin ligase activity. Stimulation of neurons induces a RanGAP1-dependent translocation of MYCBP2 to the nucleus. In the nucleus of in dorsal root ganglia neurons MYCBP2 co-localizes with Ran and facilitates through its RCC1-like domain the GDP/GTP exchange of Ran. The nuclear localization of Ran is strongly increased in MYCBP2-deficient dorsal root ganglia)
Localisation: nucleus (stimulation of neurons induces a GTPase-activating protein RanGAP1-dependent translocation of MYCBP2 to the nucleus)
Source tissue: neuron

Sampathkumar, P.; Ozyurt, S.A.; Miller, S.A.; Bain, K.T.; Rutter, M.E.; Gheyi, T.; Abrams, B.; Wang, Y.; Atwell, S.; Luz, J.G.; Thompson, D.A.; Wasserman, S.R.; Emtage, J.S.; Park, E.C.; Rongo, C.; Jin, Y.; Klemke, R.L.; Sauder, J.M.; Burley, S.K. Structures of PHR domains from Mus musculus Phr1 (Mycbp2) explain the loss-of-function mutation (Gly1092-->Glu) of the C. elegans ortholog RPM-1 (2010), J. Mol. Biol., 397, 883-892 .
Organisms: Caenorhabditis elegans, Mus musculus
Protein: rpm-1 (Q17551) [Caenorhabditis elegans]; Mycbp2 (Q7TPH6) [Mus musculus]
Source tissue: neuron (localizes to synaptic regions and the tip of the head motor neurons) [Caenorhabditis elegans]
Variants: G1092E (loss of function mutant. The residue is expected to disturb the topography of the conserved apical surface of RPM-1) [Caenorhabditis elegans]
Crystal structure: structures of both the first and second PHR domains, displaying a beta sandwich fold composed of 11 anti-parallel beta-strands [Mus musculus]
Names used: E3 ubiquitin-protein ligase [Mus musculus]; MYCBP2 [Mus musculus]; PHR1 [Mus musculus]; RPM-1 [Caenorhabditis elegans]

Pao, K.C.; Wood, N.T.; Knebel, A.; Rafie, K.; Stanley, M.; Mabbitt, P.D.; Sundaramoorthy, R.; Hofmann, K.; van Aalten, D.M.F.; Virdee, S. Activity-based E3 ligase profiling uncovers an E3 ligase with esterification activity (2018), Nature, 556, 381-385 .
Organisms: Homo sapiens
Protein: MYCBP2 (O75592)
Natural substrates and products: MYCBP2 contains two essential catalytic cysteine residues that relay ubiquitin to its substrate via thioester intermediates. It shows esterification activity and intrinsic selectivity for threonine over serine; [E2 ubiquitin-conjugating enzyme]-S-ubiquitinyl-L-cysteine + [acceptor protein]-L-threonine -> [E2 ubiquitin-conjugating enzyme]-L-cysteine + [acceptor protein]-3-O-ubiquitinyl-L-threonine; [E2 ubiquitin-conjugating enzyme]-S-ubiquitinyl-L-cysteine + [RCR-type E3 ubiquitin transferase]-L-cysteine -> [E2 ubiquitin-conjugating enzyme]-L-cysteine + [RCR-type E3 ubiquitin transferase]-S-ubiquitinyl-L-cysteine; [RCR-type E3 ubiquitin transferase]-S-ubiquitinyl-L-cysteine + [acceptor protein]-L-threonine -> [RCR-type E3 ubiquitin transferase]-L-cysteine + [acceptor protein]-3-O-ubiquitinyl-L-threonine
Metals and ions: Zn2+ (a globular domain (residues 4501-4638) binds four Zn ions)
Source tissue: neuron (neuron-associated)
Variants: C4520 (mutation impairs thioester-linked E3-Ub intermediate formation); C4520A/C4572S (loss of activity); C4572S (mutant retains activity and is able to form a discrete mono-ubiquitin adduct)
Crystal structure: to 1.75 A resolution
Names used: E3 ubiquitin-protein ligase; MYCBP2; PHR1

Lewcock, J.; Genoud, N.; Lettieri, K.; Pfaff, S. The Ubiquitin ligase Phr1 regulates axon outgrowth through modulation of microtubule dynamics (2007), Neuron, 56, 604-620 .
Organisms: Mus musculus
Protein: Mycbp2 (Q7TPH6)
Function: physiological function (Magellan mutant embryos, having a truncated Phr1 protein, motor axons are error prone and wander inefficiently at choice points within embryos. Motor and sensory neurons from Magellan mutants display abnormal morphologies due to a breakdown in the polarized distribution of components that segregate between axons and growth cones. The Magellan phenotype can be reversed by stabilizing microtubules with taxol or inhibiting p38-MAPK activity)
Localisation: microtubule (Phr1 is associated with the microtubule cytoskeleton within neurons and selectively localizes to axons)
Source tissue: neuron
Names used: MYCBP2; PHR1